Regulon: BZIP53 regulon
Species: Arabidopsis thaliana
Database: ATRM (Arabidopsis Transcriptional Regulatory Map)
Regulator gene: AT3G62420, basic region/leucine zipper motif 53

Activated targets (2):
- ERD5 (AT3G30775), Methylenetetrahydrofolate reductase family protein: PMID 16810321
- SDH2-3 (AT5G65165), succinate dehydrogenase 2-3: PMID 19261733
